Activation of the Wnt signaling pathway in mouse uterus in estrus versus proestrus
Changes in Mouse Uterine Transcriptome in Estrus and Proestrus. Kerri Stanley Yip, et al. Biol Reprod. 2013 Jul;89(1):13-13. PMC4076348, F4

Activation of the Wnt signaling pathway in mouse uterus in estrus versus proestrus. Upregulated genes are marked by red stars.
